Pathway figure: Interleukin-17 Enhancement of the Interleukin-6 Signaling Cascade in Astrocytes
Paper: Interleukin-17 Enhancement of the Interleukin-6 Signaling Cascade in Astrocytes. Xiangyu Ma, et al. J Immunol. ;184(9):4898-4906. PMC3769161, F7
Candidate Homo sapiens genes, from OCR of the figure and alias matching: SOCS3, CD4, IL1B, IL17RC
Candidate Mus musculus genes, from OCR of the figure and alias matching: Socs3, ac, ao, ag, Cd4, Il1b, Il17ra

Caption: A, IL-6/R and IL-17 activate the NF-κB and MAPK pathway, which then induce IL-6 gene expression. The synergistic effect of these two mediators depends on NF-κB, p38 and JNK MAPK activity. Activated NF-κB p65, c-Fos and c-Jun bind to the IL-6 promoter. Concurrent with NF-κB and MAPK recruitment, IL-6/R and IL-17 leads to the recruitment of coactivators CBP and p300, modifications in AcH3 and AcH4, and recruitment of RNA Pol II to the IL-6 promoter, which results in transcriptional activation of the IL-6 gene. IL-17 can also enhance IL-6/R induced SOCS3 expression, and SOCS3 inhibits IL-6/R plus IL-17-induced NF-κB and MAPK activation, which results in a reduction of IL-6 gene expression in astrocytes. B, Naive CD4+ T cells, after activation by signaling through the T cell receptor and co-stimulatory molecules, can differentiate into Th17 cells in the presence of IL-6, TGF-β, IL-1 and IL-23. IL-17 together with IL-6/R triggers a positive-feedforward loop of IL-6 expression in astrocytes, which may also influence Th17 cell differentiation. SOCS3 participates in these processes as a negative feedback regulator. See text for details.
